MNXR133841: UDP-N-acetylmuramoyl-tripeptide--D-alanyl-D-alanine ligase

Reaction: UDP-N-acetyl-alpha-D-muramoyl-L-alanyl-gamma-D-glutamyl-meso-2,6-diaminopimelate + D-Alanyl-D-phenylalanine + ATP = UDP-N-acetylmuramoyl-L-alanyl-D-glutamyl-6-carboxy-L-lysyl-D-alanyl- D-phenylalanine + ADP + phosphate
Not balanced or not checked.
EC numbers: 6.3.2.10 (UDP-N-acetylmuramoyl-tripeptide--D-alanyl-D-alanine ligase)

The same reaction in each source database:
- SABIO-RK 9609: ATP + UDP-N-acetylmuramoyl-L-alanyl-D-gamma-glutamyl-meso-2,6- diaminopimelate + D-Alanyl-D-phenylalanine = ADP + Phosphate + UDP-N-acetylmuramoyl-L-alanyl-D-glutamyl-6-carboxy-L-lysyl-D-alanyl- D-phenylalanine
